# Methopholine (USAN)
KEGG drug D04986

Properties
Formula: C20H24ClNO2
Exact mass: 345.1496
Mol weight: 345.86

Efficacy
Analgesic

Cross-references
CAS: 2154-02-1
PubChem: 47206716
LigandBox: D04986
NIKKAJI: J7.338E
